glycogen degradation I

Organism: Mus musculus
Source: MouseCyc (gene list; steps from MetaCyc)

Identifier: GLYCOCAT-PWY
Synonyms: glycogen catabolism I
Pathway class: Glycan Degradation; Glycogen Degradation
Linked pathways: D-glucopyranose 6-phosphate -> glycolysis I (from glucose 6-phosphate)
Expected taxonomic range: Bacteria
Key reactions: limit dextrin alpha-1,6-glucohydrolase

Steps:
1. a glycogen + n phosphate => an α-limit dextrin + n α-D-glucopyranose 1-phosphate (EC 2.4.1.1; GLYCOPHOSPHORYL-RXN)
2. an α-limit dextrin + H2O => maltotetraose + a debranched α-limit dextrin (EC 3.2.1.196; RXN0-5146)
3. maltotetraose + phosphate => maltotriose + α-D-glucopyranose 1-phosphate (EC 2.4.1.1; RXN0-5182)
4. a debranched α-limit dextrin + n phosphate => maltotriose + n α-D-glucopyranose 1-phosphate (EC 2.4.1.1; RXN-21092)
   follows step 2
5. maltotriose + H2O => maltose + D-glucopyranose (EC 3.2.1.20; RXN0-5183)
   follows step 3
6. maltotriose + maltose <=> maltotetraose + D-glucopyranose (EC 2.4.1.25; AMYLOMALT-RXN)
7. D-glucopyranose + ATP => D-glucopyranose 6-phosphate + ADP + H+ (EC 2.7.1.1, 2.7.1.2; GLUCOKIN-RXN)
8. α-D-glucopyranose 1-phosphate <=> D-glucopyranose 6-phosphate (EC 5.4.2.2; PHOSPHOGLUCMUT-RXN)
   follows step 4

Genes (10): Pygb, Pygl, Pygm, Pgm1, Pgm2l1, Pgm2, Pgm3, Pgm5, Mgam, Gck
